Putative mechanisms for activation and regulation of MAPK cascade by ROS
A review of redox signaling and the control of MAP kinase pathway in plants. Yukun Liu, et al. Redox Biol. 2017 Apr;11:192-204. PMC5157795, F1

Putative mechanisms for activation and regulation of MAPK cascade by ROS. ROS are generated both intracellularly and apoplastically, and rapidly removed by antioxidant proteins (ROS homeostasis). Once ROS production exceeds the capacity of the antioxidant proteins, ROS may induce oxidative modification of MAPK signaling proteins, thereby leading to MAPK activation. ROS may also activate MAPK signaling via inhibition and/or degradation of MAPK negative regulators, e.g. PTPs or MKPs. ROS may directly act on MAPK protein, e.g. by H2O2-dependent sulfenylation. Extracellular ROS may change the activity of receptor-like kinases by redox dependent modifications to activate MAPK signaling, e.g. in cell wall metabolism and development.
